MNXR130361: reaction in the MetaNetX namespace

Reaction: 3beta-Hydroxytibolone-beta17-sulphate (MNXM166282) + NADP(+) (MNXM5) = Tibolone-beta17-sulphate (MNXM169243) + NADPH (MNXM738702)
Not balanced or not checked.
EC numbers: 1.1.1

The same reaction in each source database:
- SABIO-RK 11263: NADPH + Tibolone-beta17-sulphate = NADP+ + 3beta-Hydroxytibolone-beta17-sulphate
